# 3-Acetylenic fatty acyl thioesters
KEGG compound C04235

[Properties]
* Formula: C4H2OSR2

[Cross-references]
* PubChem: 6904
* ChEBI: 1444
